# hsa-miR-151a-3p

Organism: Homo sapiens
Source: DIANA-TarBase

Experimentally supported targets (70):
- AGO2 (argonaute RISC catalytic component 2)
- AIMP1 (aminoacyl tRNA synthetase complex interacting multifunctional protein 1)
- AKAP10 (A-kinase anchoring protein 10)
- APOL6 (apolipoprotein L6)
- ATL2 (atlastin GTPase 2)
- AZIN2 (antizyme inhibitor 2)
- BACH1 (BTB domain and CNC homolog 1)
- BDP1 (BDP1 general transcription factor IIIB subunit)
- BIRC3 (baculoviral IAP repeat containing 3)
- BIRC6 (baculoviral IAP repeat containing 6)
- BLOC1S2 (biogenesis of lysosomal organelles complex 1 subunit 2)
- CCDC28A (coiled-coil domain containing 28A)
- CEACAM6 (CEA cell adhesion molecule 6)
- CHD9 (chromodomain helicase DNA binding protein 9)
- CREBRF (CREB3 regulatory factor)
- DENND4A (DENN domain containing 4A)
- DYNLT1 (dynein light chain Tctex-type 1)
- E2F6 (E2F transcription factor 6)
- EFCAB14 (EF-hand calcium binding domain 14)
- EIF3B (eukaryotic translation initiation factor 3 subunit B)
- ENSG00000108270
- ERCC5 (ERCC excision repair 5, endonuclease)
- ETV1 (ETS variant transcription factor 1)
- FBXL3 (F-box and leucine rich repeat protein 3)
- FTH1 (ferritin heavy chain 1)
- GAPDH (glyceraldehyde-3-phosphate dehydrogenase)
- GNAI3 (G protein subunit alpha i3)
- GNS (glucosamine (N-acetyl)-6-sulfatase)
- GRB10 (growth factor receptor bound protein 10)
- GREM1 (gremlin 1, DAN family BMP antagonist)
- HAPSTR1 (HUWE1 associated protein modifying stress responses)
- HMGA2 (high mobility group AT-hook 2)
- HSPB6 (heat shock protein family B (small) member 6)
- KIF21A (kinesin family member 21A)
- KLF6 (KLF transcription factor 6)
- LARP4 (La ribonucleoprotein 4)
- LCP1 (lymphocyte cytosolic protein 1)
- MAP1B (microtubule associated protein 1B)
- MRFAP1L1 (Morf4 family associated protein 1 like 1)
- MSN (moesin)
- NAMPT (nicotinamide phosphoribosyltransferase)
- NIPAL3 (NIPA like domain containing 3)
- NTRK2 (neurotrophic receptor tyrosine kinase 2)
- PBK (PDZ binding kinase)
- PDLIM5 (PDZ and LIM domain 5)
- PFN2 (profilin 2)
- PTTG1IP (PTTG1 interacting protein)
- RIF1 (replication timing regulatory factor 1)
- RIOK2 (RIO kinase 2)
- RPE (ribulose-5-phosphate-3-epimerase)
- SDE2 (spliceosome associated SDE2)
- SLC39A14 (solute carrier family 39 member 14)
- SLFN11 (schlafen family member 11)
- SMAD4 (SMAD family member 4)
- SNX1 (sorting nexin 1)
- SOX9 (SRY-box transcription factor 9)
- ST3GAL1 (ST3 beta-galactoside alpha-2,3-sialyltransferase 1)
- TCTN3 (tectonic family member 3)
- TFG (trafficking from ER to golgi regulator)
- THBS1 (thrombospondin 1)
- TMED4 (transmembrane p24 trafficking protein 4)
- TNPO1 (transportin 1)
- TRIB1 (tribbles pseudokinase 1)
- UNC79 (unc-79 subunit of NALCN channel complex)
- WAC (WW domain containing adaptor with coiled-coil)
- YKT6 (YKT6 vesicular SNARE protein)
- YTHDF2 (YTH N6-methyladenosine RNA binding protein F2)
- ZNF326 (zinc finger protein 326)
- ZNF676 (zinc finger protein 676)
- ZSCAN9 (zinc finger and SCAN domain containing 9)
